Published model iCR744: Glyoxylate and dicarboxylate metabolism
Organism: an organism that the file does not name
2 reactions and 2 genes.
The model file names no subsystems; reactions are grouped by the subsystem or pathway that their identifiers have in BiGG, VMH, KEGG or MetaCyc, so a group may be only a fragment of its pathway.

reaction | equation | compartment | EC | gene rule | PMID
tartrate dehydrogenase | nad + tartr-L ⇌ h + nadh + oxglyc | cytoplasm | 1.1.1.93 | Rfer_2247 or Rfer_0845 | -
tartrate dehydrogenase | nad + tartr-M ⇌ h + nadh + oxglyc | cytoplasm | 1.1.1.93 | Rfer_2247 or Rfer_0845 | -